PDIA2 (protein disulfide isomerase family A, member 2)
Signalling relations curated in SPIKE. Organism: Homo sapiens.

Interacts with: AHSA1 [PMID 17474147]; ELF3 (IP) [PMID 17353931]; CRK [PMID 17474147]; EIF4A2 (IP) [PMID 17353931]; PUF60 (IP) [PMID 17353931]; NCOA1 [PMID 17474147]; UBQLN4 (Y2H) [PMID 16713569]; GABARAPL2 (IP) [PMID 17353931]; MTTP [PMID 17474147]; NCK1 [PMID 17474147]; SLK [PMID 17474147]; PTN (Y2H) [PMID 16169070]; ATG5 (IP) [PMID 17353931]; PIK3R1 [PMID 17474147]; FTSJ1 (IP) [PMID 17353931]; PLCG1 [PMID 17474147]; GAPDH (IP) [PMID 16713569]; TAP1 (IP) [PMID 17055437]; FYN [PMID 17474147]; SRC [PMID 17474147]; TRIP6 (IP) [PMID 17353931]; PAK2 (IP) [PMID 17353931]; ABL1 [PMID 17474147]; GRB2 [PMID 17474147]; TNFRSF14 (IP) [PMID 17353931]